Pathway figure: Network pharmacology analysis of molecular targets and related mechanisms of Guizhi decoction in treating of menopausal syndrome
Paper: Network pharmacology analysis of molecular targets and related mechanisms of Guizhi decoction in treating of menopausal syndrome. Qian Zhang, et al. Medicine (Baltimore). 2022 Jul 22;101(29):e29453. PMC9302318, F7
Possible Homo sapiens genes, matched automatically to the figure's text: BCR, SYK, CD19, GRB2, RAC1, PTEN, CD37, TSC2, MTOR, BAD, MDM2, RHEB, GAL, BRCA1, MYC, RBL2, CYC1
Possible Mus musculus genes, matched automatically to the figure's text: Bcr, Syk, Cd19, Grb2, Rac1, Pten, ras, Cd37, Tsc2, Mtor, Bad, Mdm2, Rheb, Gal, Brca1, Myc, Rbl2, Fasl, Cycl, Cyc1

Caption: PI3K-Akt signaling pathway. Core targets are marked in red.
